MNXR137633: Co(III) Reductase: S. oneidensis

Reaction: menaquinone-7 [side 1] + 2 Co(2+) [side 2] = 2 Co(3+) [side 2] + menaquinol-7 [side 1]
Not balanced or not checked. Transport between compartments.
Compounds:
- menaquinone-7 (MNXM12236; chebi:44245), C46H64O2, charge 0, SMILES CC(C)=CCC/C(C)=C/CC/C(C)=C/CC/C(C)=C/CC/C(C)=C/CC/C(C)=C/CC/C(C)=C/CC1=C(C)C(=O)C2=CC=CC=C2C1=O
- Co(2+) (MNXM90960; chebi:48828), Co, charge 2, SMILES [Co+2]
- Co(3+) (MNXM47356; chebi:49415), Co, charge 3, SMILES [Co+3]
- menaquinol-7 (named as in the source reaction)

The same reaction in each source database:
- ModelSEED rxn13678 (Co(III) Reductase: S. oneidensis; CBLTR3): mql7 [outside] + 2 Co3+ [inside] = 2 H+ [inside] + 2 Co2+ [inside] + Menaquinone 7 [outside]
